(S)-allantoin degradation in Pseudomonas fluorescens (strain Pf0-1)

Class: Nitrogen metabolism

Member: Ureidoglycolate lyase, gene allA (Pfl01_1703), UniProt Q3KFL0, EC 4.3.2.3
  (S)-ureidoglycolate = urea + glyoxylate [RHEA:11304]
  Cofactors: Ni(2+)
  Function: Catalyzes the catabolism of the allantoin degradation intermediate (S)-ureidoglycolate, generating urea and glyoxylate. Involved in the utilization of allantoin as nitrogen source.
  Evidence for the pathway: by sequence model

Sub-pathway: (S)-ureidoglycolate from allantoate (aminidohydrolase route)
Step 1 of 1: Probable allantoicase, gene alc (Pfl01_1704), UniProt Q3KFK9, EC 3.5.3.4
  allantoate + H2O = (S)-ureidoglycolate + urea [RHEA:11016]
  Evidence for the pathway: by sequence model
